MNXR111111: R07482

Reaction: 24-methylenecycloartanol = cycloeucalenol
Not balanced or not checked.
Compounds:
- 24-methylenecycloartanol (MNXM1108276; chebi:1307), C31H52O, charge 0, SMILES C=C(CC[C@@H](C)[C@H]1CC[C@@]2(C)[C@@H]3CC[C@H]4C(C)(C)[C@@H](O)CC[C@@]45C[C@@]35CC[C@]12C)C(C)C
- cycloeucalenol (MNXM3001; chebi:16653), C30H50O, charge 0, SMILES C=C(CC[C@@H](C)[C@H]1CC[C@@]2(C)[C@@H]3CC[C@H]4[C@H](C)[C@@H](O)CC[C@@]45C[C@@]35CC[C@]12C)C(C)C
EC numbers: 1.14.13.72 (Transferred entry: 1.14.18.9)

The same reaction in each source database:
- ModelSEED rxn07313 (R07482): 24-Methylenecycloartanol = Cycloeucalenol
